Relations of Homo sapiens ZNF565 in Comparative Toxicogenomics Database, through Pathway Commons

ZNF565 is affected by Delta(9)-tetrahydrocannabinol [PMID 29691375]; benzo[a]pyrene [PMID 20106945, 21632981]; bisphenol A [PMID 31715268]; copper(II) oxide [PMID 22077320]; copper(II) sulfate [PMID 19549813]; formaldehyde [PMID 20655997]; quercetin [PMID 21632981]; sunitinib [PMID 31533062]; urethane [PMID 28818685]; valproic acid [PMID 25979313].